MetaCyc pathway: superpathway of phospholipid biosynthesis I (bacteria)

54 reactions in ModelSEED biochemistry, ordered through shared intermediates.

1. rxn00611 | sn-Glycerol-3-phosphate:NAD+ 2-oxidoreductase | NAD + Glycerol-3-phosphate <=> NADH + H+ + Glycerone-phosphate | EC 1.1.1.8, 1.1.1.94; dG'0 5.6 +/- 1.0 kcal/mol (openTECR)
2. rxn00612 | sn-Glycerol-3-phosphate:NADP+ 2-oxidoreductase | NADP + Glycerol-3-phosphate <=> NADPH + H+ + Glycerone-phosphate | EC 1.1.1.94; dG'0 5.5 +/- 1.5 kcal/mol (dGPredictor)
3. rxn10204 | acyl-CoA:sn-glycerol-3-phosphate 1-O-acyltransferase | Glycerol-3-phosphate + strcoa <=> CoA + 1-octadecanoyl-sn-glycerol 3-phosphate | EC 2.3.1.15; dG'0 0.2 +/- 0.6 kcal/mol (eQuilibrator)
4. rxn37219 | 1-acylglycerolphosphate acyltransferase | strcoa + 1-octadecanoyl-sn-glycerol 3-phosphate <=> CoA + distearoyl phosphatidate | EC 2.3.1.51; dG'0 -0.3 +/- 0.6 kcal/mol (eQuilibrator)
5. rxn36659 | cytidine diphosphoglyceride pyrophosphorylase | CTP + H+ + distearoyl phosphatidate <=> PPi + CDP-1,2-dioctadecanoylglycerol | EC 2.7.7.41; dG'0 -3.0 +/- 0.5 kcal/mol (eQuilibrator)
6. rxn36951 | 3-phosphatidyl-1'-glycerol-3'-phosphate synthase | Glycerol-3-phosphate + CDP-1,2-dioctadecanoylglycerol <=> CMP + H+ + phosphatidylglycerophosphate (dioctadecanoyl, n-C18:0) | EC 2.7.8.5
7. rxn36936 | phosphatidylglycerol phosphatase | H2O + phosphatidylglycerophosphate (dioctadecanoyl, n-C18:0) => Phosphate + phosphatidylglycerol (dioctadecanoyl, n-C18:0) | EC 3.1.3.27; dG'0 -2.9 +/- 0.3 kcal/mol (eQuilibrator)
8. rxn19848 | glycerol phosphate dehydrogenase (nicotinamide adenine dinucleotide (phosphate)) | Glycerol-3-phosphate + NAD-P-OR-NOP <=> H+ + Glycerone-phosphate + NADH-P-OR-NOP | EC 1.1.1.94
9. rxn20527 | RXN-13313.c | H2O + phosphatidylglycerophosphate (1-18:1(9Z), 2-16:1) => Phosphate + 1-18:1-2-16:0-phosphatidylglycerol | EC 3.1.3.27; dG'0 -2.9 +/- 0.3 kcal/mol (eQuilibrator)
10. rxn20934 | acyl-ACP:sn-glycerol-3-phosphate 1-O-acyltransferase | Glycerol-3-phosphate + Acyl-[acyl-carrier protein] <=> ACP + ACYL-SN-GLYCEROL-3P | EC 2.3.1.15
11. rxn16846 | 1-acylglycerol-3-phosphate O-acyltransferase | Acyl-[acyl-carrier protein] + ACYL-SN-GLYCEROL-3P <=> ACP + L-PHOSPHATIDATE | EC 2.3.1.51
12. rxn19270 | cytidine diphosphoglyceride pyrophosphorylase | CTP + H+ + L-PHOSPHATIDATE <=> PPi + CDPDIACYLGLYCEROL | EC 2.7.7.41
13. rxn20547 | 3-phosphatidyl-1'-glycerol-3'-phosphate synthase | Glycerol-3-phosphate + CDPDIACYLGLYCEROL <=> CMP + H+ + L-1-PHOSPHATIDYL-GLYCEROL-P | EC 2.7.8.5
14. rxn20526 | phosphatidylglycerol phosphatase | H2O + L-1-PHOSPHATIDYL-GLYCEROL-P <=> Phosphate + L-1-PHOSPHATIDYL-GLYCEROL | EC 3.1.3.27
15. rxn19256 | CARDIOLIPSYN-RXN.c | 2 L-1-PHOSPHATIDYL-GLYCEROL <=> Glycerol + CARDIOLIPIN | EC 2.7.8.-
16. rxn23669 | acyl-CoA:sn-glycerol-3-phosphate 1-O-acyltransferase | Glycerol-3-phosphate + Fatty-Acyl-CoA <=> CoA + ACYL-SN-GLYCEROL-3P | EC 2.3.1.15
17. rxn23713 | 1-acylglycerolphosphate acyltransferase | ACYL-SN-GLYCEROL-3P + Fatty-Acyl-CoA <=> CoA + L-PHOSPHATIDATE | EC 2.3.1.51
18. rxn28237 | RXNQT-4382.m | Glycerol-3-phosphate + Palmitoyl-CoA <=> CoA + 1-Palmitoylglycerol 3-phosphate | EC 2.3.1.15; dG'0 0.8 +/- 0.6 kcal/mol (eQuilibrator)
19. rxn37217 | 1-acylglycerolphosphate acyltransferase | Palmitoyl-CoA + 1-Palmitoylglycerol 3-phosphate <=> CoA + dipalmitoyl phosphatidate | EC 2.3.1.51; dG'0 0.4 +/- 0.6 kcal/mol (eQuilibrator)
20. rxn19272 | cytidine diphosphoglyceride pyrophosphorylase | CTP + H+ + dipalmitoyl phosphatidate <=> PPi + CDP-1,2-dipalmitoylglycerol | EC 2.7.7.41; dG'0 -3.0 +/- 0.5 kcal/mol (eQuilibrator)
21. rxn20553 | 3-phosphatidyl-1'-glycerol-3'-phosphate synthase | Glycerol-3-phosphate + CDP-1,2-dipalmitoylglycerol <=> CMP + H+ + 1,2-dipalmitoyl-phosphatidylglycerol-phosphate | EC 2.7.8.5
22. rxn36937 | phosphatidylglycerol phosphatase | H2O + 1,2-dipalmitoyl-phosphatidylglycerol-phosphate => Phosphate + 1,2-dihexadecanoyl-sn-glycero-3-phospho-(1'-sn-glycerol) | EC 3.1.3.27; dG'0 -2.9 +/- 0.3 kcal/mol (eQuilibrator)
23. rxn36938 | phosphatidylglycerol phosphatase | H2O + Phosphatidylglycerophosphate (dihexadec-9-enoyl, n-C16:1) => Phosphate + phosphatidylglycerol (dihexadec-9-enoyl, n-C16:1) | EC 3.1.3.27; dG'0 -2.9 +/- 0.3 kcal/mol (eQuilibrator)
24. rxn36960 | phosphatidylserine decarboxylase | H+ + 1-Hexadecanoyl-2-(9Z-octadecenoyl)-sn-glycero-3-phosphoserine => CO2 + 1-Hexadecanoyl-2-(9Z-octadecenoyl)-sn-glycero-3-phosphoethanolamine | EC 4.1.1.65
25. rxn36961 | phosphatidylserine decarboxylase | H+ + 1-16:0-2-18:2-phosphatidylserine => CO2 + 1-16:0-2-18:2-phosphatidylethanolamine | EC 4.1.1.65
26. rxn36962 | phosphatidylserine decarboxylase | H+ + 1-16:0-2-18:3-phosphatidylserine => CO2 + 1-16:0-2-18:3-phosphatidylethanolamine | EC 4.1.1.65
27. rxn36963 | phosphatidylserine decarboxylase | H+ + 1-(9Z-hexadecenoyl)-2-(9Z,12Z,15Z-octadecatrienoyl)-sn-glycero-3-phosphoserine => CO2 + 1-(9Z-hexadecenoyl)-2-(9Z,12Z,15Z-octadecatrienoyl)-sn-glycero-3-phosphoethanolamine | EC 4.1.1.65
28. rxn36964 | phosphatidylserine decarboxylase | H+ + 1-18:0-2-18:1-phosphatidylserine => CO2 + 1-18:0-2-18:1-phosphatidylethanolamine | EC 4.1.1.65
29. rxn36965 | phosphatidylserine decarboxylase | H+ + 1-18:0-2-18:2-phosphatidylserine => CO2 + 1-18:0-2-18:2-phosphatidylethanolamine | EC 4.1.1.65
30. rxn36966 | phosphatidylserine decarboxylase | H+ + 1-18:0-2-18:3-phosphatidylserine => CO2 + 1-18:0-2-18:3-phosphatidylethanolamine | EC 4.1.1.65
31. rxn36967 | phosphatidylserine decarboxylase | H+ + 1-(9Z-octadecenoyl)-2-(9Z,12Z-octadecadienoyl)-sn-glycero-3-phosphoserine => CO2 + 1-(9Z-octadecenoyl)-2-(9Z,12Z-octadecadienoyl)-sn-glycero-3-phosphoethanolamine | EC 4.1.1.65
32. rxn36968 | phosphatidylserine decarboxylase | H+ + 1,2-(9Z,12Z,15Z-octadecatrienoyl)-sn-glycero-3-phosphoserine => CO2 + 1,2-(9Z,12Z,15Z-octadecatrienoyl)-sn-glycero-3-phosphoethanolamine | EC 4.1.1.65
33. rxn36969 | phosphatidylserine decarboxylase | H+ + 1-20:0-2-18:2-phosphatidylserine => CO2 + 1-20:0-2-18:2-phosphatidylethanolamine | EC 4.1.1.65
34. rxn36970 | phosphatidylserine decarboxylase | H+ + 1-(11Z-eicosenoyl)-2-(9Z,12Z-octadecadienoyl)-sn-glycero-3-phosphoserine => CO2 + 1-(11Z-eicosenoyl)-2-(9Z,12Z-octadecadienoyl)-sn-glycero-3-phosphoethanolamine | EC 4.1.1.65
35. rxn36971 | phosphatidylserine decarboxylase | H+ + 1-20:0-2-18:3-phosphatidylserine => CO2 + 1-20:0-2-18:3-phosphatidylethanolamine | EC 4.1.1.65
36. rxn36972 | phosphatidylserine decarboxylase | H+ + 1-(11Z-eicosenoyl)-2-(9Z,12Z,15Z-octadecadienoyl)-sn-glycero-3-phosphoserine => CO2 + 1-(11Z-eicosenoyl)-2-(9Z,12Z,15Z-octadecatrienoyl)-sn-glycero-3-phosphoethanolamine | EC 4.1.1.65
37. rxn36973 | phosphatidylserine decarboxylase | H+ + 1-(11Z,14Z-eicosadienoyl)-2-(9Z,12Z-octadecatrienoyl)-sn-glycero-3-phosphoserine => CO2 + 1-(11Z,14Z-eicosadienoyl)-2-(9Z,12Z-octadecadienoyl)-sn-glycero-3-phosphoethanolamine | EC 4.1.1.65
38. rxn36974 | phosphatidylserine decarboxylase | H+ + 1-(11Z,14Z-eicosadienoyl)-2-(9Z,12Z,15Z-octadecadienoyl)-sn-glycero-3-phosphoserine => CO2 + 1-(11Z,14Z-eicosadienoyl)-2-(9Z,12Z,15Z-octadecatrienoyl)-sn-glycero-3-phosphoethanolamine | EC 4.1.1.65
39. rxn36975 | phosphatidylserine decarboxylase | H+ + 1-(11Z,14Z,17Z-eicosatrienoyl)-2-(9Z,12Z,15Z-octadecadienoyl)-sn-glycero-3-phosphoserine => CO2 + 1-(11Z,14Z,17Z-eicosatrienoyl)-2-(9Z,12Z,15Z-octadecatrienoyl)-sn-glycero-3-phosphoethanolamine | EC 4.1.1.65
40. rxn36976 | phosphatidylserine decarboxylase | H+ + 1-22:0-2-18:3-phosphatidylserine => CO2 + 1-22:0-2-18:3-phosphatidylethanolamine | EC 4.1.1.65
41. rxn36977 | phosphatidylserine decarboxylase | H+ + 1-24:0-2-18:2-phosphatidylserine => CO2 + 1-24:0-2-18:2-phosphatidylethanolamine | EC 4.1.1.65
42. rxn36978 | phosphatidylserine decarboxylase | H+ + 1-24:0-2-18:3-phosphatidylserine => CO2 + 1-24:0-2-18:3-phosphatidylethanolamine | EC 4.1.1.65
43. rxn36979 | phosphatidylserine decarboxylase | H+ + 1-(15Z-tetracosenoyl)-2-(9Z,12Z-octadecadienoyl)-sn-glycero-3-phosphoserine => CO2 + 1-(15Z-tetracosenoyl)-2-(9Z,12Z-octadecadienoyl)-sn-glycero-3-phosphoethanolamine | EC 4.1.1.65
44. rxn36980 | phosphatidylserine decarboxylase | H+ + 1-(15Z-tetracosenoyl)-2-(9Z,12Z,15Z-octadecadienoyl)-sn-glycero-3-phosphoserine => CO2 + 1-(15Z-tetracosenoyl)-2-(9Z,12Z,15Z-octadecatrienoyl)-sn-glycero-3-phosphoethanolamine | EC 4.1.1.65
45. rxn45303 | unnamed reaction | Glycerol-3-phosphate + Acyl-[acyl-carrier protein] <=> ACP
46. rxn45349 | unnamed reaction | Glycerol-3-phosphate + ACYL-COA <=> CoA
47. rxn20567 | phosphatidylserine decarboxylase | H+ + L-1-PHOSPHATIDYL-SERINE <=> CO2 + L-1-PHOSPHATIDYL-ETHANOLAMINE | EC 4.1.1.65
48. rxn46166 | unnamed reaction | L-1-PHOSPHATIDYL-ETHANOLAMINE + L-1-PHOSPHATIDYL-GLYCEROL <=> Aminoethanol + CARDIOLIPIN
49. rxn20569 | CDP-diacylglycerol:L-serine 3-sn-phosphatidyltransferase | L-Serine + CDPDIACYLGLYCEROL <=> CMP + H+ + L-1-PHOSPHATIDYL-SERINE | EC 2.7.8.8
50. rxn36958 | phosphatidylserine decarboxylase | H+ + phosphatidylserine (dioctadecanoyl, n-C18:0) => CO2 + phosphatidylethanolamine (dioctadecanoyl, n-C18:0) | EC 4.1.1.65
51. rxn36959 | phosphatidylserine decarboxylase | H+ + 1,2-dipalmitoyl-phosphatidylserine => CO2 + 1,2-dipalmitoyl-phosphatidyl-ethanolamine | EC 4.1.1.65
52. rxn37004 | CDP-diacylglycerol:L-serine 3-sn-phosphatidyltransferase | L-Serine + CDP-1,2-dioctadecanoylglycerol <=> CMP + H+ + phosphatidylserine (dioctadecanoyl, n-C18:0) | EC 2.7.8.8
53. rxn37005 | CDP-diacylglycerol:L-serine 3-sn-phosphatidyltransferase | L-Serine + CDP-1,2-dipalmitoylglycerol <=> CMP + H+ + 1,2-dipalmitoyl-phosphatidylserine | EC 2.7.8.8
54. rxn41772 | unnamed reaction | ACYL-COA + ACYL-SN-GLYCEROL-3P <=> CoA + L-PHOSPHATIDATE

Classes: Phospholipid Biosynthesis; Fatty Acid and Lipid Biosynthesis

Contains: cardiolipin biosynthesis I; cardiolipin biosynthesis III; CDP-diacylglycerol biosynthesis I; CDP-diacylglycerol biosynthesis II; phosphatidylethanolamine biosynthesis I; phosphatidylglycerol biosynthesis I (plastidic); phosphatidylglycerol biosynthesis II (non-plastidic)